IL-6 pathway promotes RCC development
Impact of inflammation and immunotherapy in renal cell carcinoma. Jian Shi, et al. Oncol Lett. 2020 Nov;20(5):272. PMC7520756, F3

IL-6 pathway promotes RCC development. IL-6 (pink stars) binds first to the membrane-bound non-signaling IL-6R (green diamonds). Non-signaling IL-6R is activated as IL-6R (green square), which can be signal transduced. After recruitment of 2 gp130 (brown-colored rectangular squares) molecules, the signaling complex is formed and signal transduction is induced (brown-colored squares represent ‘dimerization of gp130’). Signaling via membrane-bound IL-6R can promote the development of RCC by activating STAT3, a potential regulator of HIF-1-mediated VEGF expression transcription. This may be associated with the proliferation of RCC. Human NEU3 plays an important role in cell differentiation and transmembrane signal transduction, and its expression is associated with IL-6. NEU3 is sensitive to IL-6 signaling via the PI3K pathway. Overexpression of NEU3 can enhance the action of IL-6, inhibit apoptosis and promote cell migration. IL-6, interleukin-6; IL-6R, IL-6 receptor; RCC, renal cell carcinoma; gp130, glycoprotein 130; STAT3, signal transducer and activator of transcription 3; HIF-1, hypoxia-inducible factor 1; VEGF, vascular endothelial growth factor; NEU3, plasma membrane-associated sialidase; PI3K, phosphatidylinositol 3-kinase; EMT, epithelial-mesenchymal transition.
